Type: protein
Organism: Homo sapiens

Curated causal relations that act on it:
MAPK1 (Mitogen-activated protein kinase 1) acts, with unknown effect, on [this protein] by phosphorylation at Ser195 (RRSDSLLsFRLDLDL), Ser113 (SPAPPAIsPIIKNAI).
  Evidence (PMID 22028470; Mus musculus): We have optimized a chemical genetic system using analog-sensitive ERK2, a form of ERK2 engineered to use an analog of adenosine 5'-triphosphate (ATP), to tag and isolate ERK2 substrates in vitro. This approach identified 80 proteins phosphorylated by ERK2, 13 of which are known ERK2 substrates. With this improved methodology, we detected 98 sites directly phosphorylated by ERK2 on 80 proteins from NIH 3T3-L1 fibroblasts. Thirteen of these proteins are known substrates and the rest represent previously unknown kinase/substrate interactions. (table1)

Regulated entity: CDC42EP1
Identifier: Q00587
Protein name: Cdc42 effector protein 1